Mechanism by which Ang II induces apoptosis in podocytes
Angiotensin II-induced podocyte apoptosis is mediated by endoplasmic reticulum stress/PKC-δ/p38 MAPK pathway activation and trough increased Na+/H+ exchanger isoform 1 activity. Vanessa Gerolde Cardoso, et al. BMC Nephrol. 2018;19:179. PMC6043975, F8

Mechanism by which Ang II induces apoptosis in podocytes. AT1R signaling induces ER stress through increased GRP 78 and p-elf2α expression and PKC-δ phosphorylation. p38 MAPK and PKC-δ activation lead to increased Bax expression and enhanced NHE1 activity, triggering cellular apoptosis. Cariporide, NHE1 inhibitor; Losartan, AT1R antagonist; SB203580, p38 MAPK inhibitor; GBM, glomerular basement membrane

Possible Homo sapiens genes, matched automatically to the figure's text: HSPA5, SLC9A1
